MNXR123128: lipid IVA 4-amino-4-deoxy-L-arabinosyltransferase

Reaction: 4-amino-4-deoxy-alpha-L-arabinopyranosyl di-trans,octa-cis-undecaprenyl phosphate + alpha-Kdo-(2->4)-alpha-Kdo-(2->6)-lipid A (E. coli) = di-trans,octa-cis-undecaprenyl phosphate + alpha-Kdo-(2->4)-alpha-Kdo-(2->6)-[P4'-alpha-L-ara4N]-lipid A (E. coli)
Mass and charge balanced.
EC numbers: 2.4.2.43 (lipid IVA 4-amino-4-deoxy-L-arabinosyltransferase)

The same reaction in each source database:
- MetaCyc RXN0-2001: 4-amino-4-deoxy-alpha-L-arabinopyranosyl ditrans,octacis-undecaprenyl phosphate + alpha-D-Kdo-(2->4)-alpha-D-Kdo-(2->6)-lipid A (E. coli) => alpha-Kdo-(2->4)-alpha-Kdo-(2->6)-[P4'-alpha-L-ara4N]-lipid A (E. coli) + di-trans,octa-cis-undecaprenyl phosphate
